Text mining of the figure suggests these Homo sapiens genes: PIN1

Caption: A model in PCs for PIN1 polarization to the lobe regions of PCs via a ROP signaling mechanism.ROP2 is activated by extracellular auxin in the lobe region. The activated ROP2–RIC4 pathway leads to the inhibition of PIN1 internalization through RIC4-dependent cortical F-actin, leading to PIN1 polarization at the lobe. The PIN1-based export of auxin leads to further ROP2 activation for completion of this feed-forward cycle. Recent data () indicates that the activated ROP2–RIC4 pathway has a role in the promotion of endosomal trafficking from early endosomes to recycling endosomes (Brefeldin A inhibits ADP ribosylation factor GEF and prevents endosomal recycling, the accumulation of internalized PIN1 in aggregates known as BFA bodies in plant cells). Endocytosed material can then be recycled back to the PM. Material maintained in early endosomes as they mature becomes internalized in late endosomes. The multivesicular structure of the late endosomes allows membrane fusion with the vacuole. Proteins within the late endosomes are delivered to the vacuole for degradation.
Paper: Endocytic signaling in leaves and roots: same rules different players. Christian Craddock, et al. Front Plant Sci. 2012;3:219. PMC3462323, F2
Pathway figure: A model in PCs for PIN1 polarization to the lobe regions of PCs via a ROP signaling mechanism.ROP2 is activated by extracellular auxin in the lobe region
